EC 3.4.24.80: membrane-type matrix metalloproteinase-1 (BRENDA) (part 5 of 11)
Reaction: endopeptidase activity. Activates progelatinase A by cleavage of the propeptide at Asn37-/-Leu. Other bonds hydrolysed include Gly35-/-Ile in the propeptide of collagenase 3, and Asn341-/-Phe, Asp441-/-Leu and Gln354-/-Thr in the aggrecan interglobular domain

KM:
- Michaelis-Menten kinetics; Homo sapiens [Cerofolini 2016]
- increase in substrate triple-helical thermal stability is not detrimental to enzyme binding of substrate; Homo sapiens [Minond 2004]
- steady-state kinetics and thermodynamics over a wide range of temperatures and pressures, stopped-flow fluorescence technique; Homo sapiens [Decaneto 2015]
- 0.000034 mM for type I collagen chain alpha-1 (at 37°C); Homo sapiens [Gioia 2007]
- 0.000035 mM for type I collagen chain alpha-2 (at 37°C); Homo sapiens [Gioia 2007]
- 0.00025 mM for collagen type I alpha-2 chain (1-protonated enzyme, 50 mM Tris-HCl, 0.1 M NaCl, 10 mM CaCl2 plus 0.05% Brij 35,at pH 7.3 and 37°C); Homo sapiens [Gioia 2010]
- 0.0003 mM for collagen I alpha-1 chain (pH not specified in the publication, 37°C, MMP-1: 1-protonated); Homo sapiens [Gioia 2010]
- 0.0006 mM for methoxycoumarin-4-acetyl-Lys-Pro-Leu-Gly-Leu-Lys(2,4-dinitrophenyl)-Ala-Arg-NH2 (pH 7.0, 10°C, recombinant enzyme); Homo sapiens [Decaneto 2015]
- 0.00065 mM for collagen I alpha-2 chain (pH not specified in the publication, 37°C, MMP-1: 3-protonated); Homo sapiens [Gioia 2010]
- 0.00077 mM for collagen I alpha-1 chain (pH not specified in the publication, 37°C, MMP-1: 2-protonated); Homo sapiens [Gioia 2010]
- 0.00086 mM for collagen type I alpha-1 chain (1-protonated enzyme, 50 mM Tris-HCl, 0.1 M NaCl, 10 mM CaCl2 plus 0.05% Brij 35,at pH 7.3 and 37°C); Homo sapiens [Gioia 2010]
- 0.0018 mM for methoxycoumarin-4-acetyl-Lys-Pro-Leu-Gly-Leu-Lys(2,4-dinitrophenyl)-Ala-Arg-NH2 (pH 7.0, 25°C, recombinant enzyme); Homo sapiens [Decaneto 2015]
- 0.0021 mM for methoxycoumarin-4-acetyl-Lys-Pro-Leu-Gly-Leu-Lys(2,4-dinitrophenyl)-Ala-Arg-NH2 (pH 7.0, 30°C, recombinant enzyme); Homo sapiens [Decaneto 2015]
- 0.0027 mM for collagen I alpha-1 chain (pH not specified in the publication, 37°C, MMP-1: 0-protonated); Homo sapiens [Gioia 2010]
- 0.0028 mM for methoxycoumarin-4-acetyl-Lys-Pro-Leu-Gly-Leu-Lys(2,4-dinitrophenyl)-Ala-Arg-NH2 (pH 7.0, 37°C, recombinant enzyme); Homo sapiens [Decaneto 2015]
- 0.0031 mM for collagen I alpha-2 chain (pH not specified in the publication, 37°C, MMP-1: 0-protonated); Homo sapiens [Gioia 2010]
- 0.004 mM for collagen type I alpha-2 chain (2-protonated enzyme, 50 mM Tris-HCl, 0.1 M NaCl, 10 mM CaCl2 plus 0.05% Brij 35,at pH 7.3 and 37°C); Homo sapiens [Gioia 2010]
- 0.0079 mM for collagen I alpha-2 chain (pH not specified in the publication, 37°C, MMP-1: 1-protonated); Homo sapiens [Gioia 2010]
- 0.009 mM for MOCAcPLGLA2pr-dinitrophenol-A-RNH2 (pH 7.5, Tyr112-Gly284 fragment); Homo sapiens [Toth 2002]
- 0.01 mM for MOCAcPLGLA2pr-dinitrophenol-A-RNH2 (pH 7.5, Tyr112-Gly288 fragment); Homo sapiens [Toth 2002]
- 0.0151 mM for (Gly-Pro-Hyp)5-Gly-Pro-Lys(Mca)-Gly-Pro-Gln-Gly-Cys(Mob)-Arg-Gly-Gln-Lys(Dnp)-Gly-Val-Arg-(Gly-Pro-Hyp)5-NH2 (pH not specified in the publication, 37°C, recombinant wild-type membrane-bound enzyme); Homo sapiens [Pahwa 2019]
- 0.0186 mM for (Gly-Pro-Hyp)5-Gly-Pro-Lys(Mca)-Gly-Pro-Gln-Gly-Cys(Mob)-Arg-Gly-Gln-Lys(Dnp)-Gly-Val-Arg-(Gly-Pro-Hyp)5-NH2 (pH not specified in the publication, 37°C, recombinant soluble enzyme); Homo sapiens [Pahwa 2019]
- 0.0234 mM for (Gly-Pro-Hyp)5-Gly-Pro-Lys(Mca)-Gly-Pro-Gln-Gly-Cys(Mob)-Arg-Gly-Gln-Lys(Dnp)-Gly-Val-Arg-(Gly-Pro-Hyp)5-NH2 (pH not specified in the publication, 37°C, recombinant enzyme mutant lacking the C-terminal domain); Homo sapiens [Pahwa 2019]
- 0.0368 mM for (Gly-Pro-Hyp)5-Gly-Pro-Lys(Mca)-Gly-Pro-Gln-Gly-Cys(Mob)-Arg-Gly-Gln-Lys(Dnp)-Gly-Val-Arg-(Gly-Pro-Hyp)5-NH2 (pH not specified in the publication, 37°C, recombinant enzyme mutant lacking the HPX domain); Homo sapiens [Pahwa 2019]
- 0.045 mM for collagen type I alpha-1 chain (0-protonated enzyme, 50 mM Tris-HCl, 0.1 M NaCl, 10 mM CaCl2 plus 0.05% Brij 35,at pH 7.3 and 37°C); Homo sapiens [Gioia 2010]
- 0.12 mM for collagen I alpha-2 chain (pH not specified in the publication, 37°C, MMP-1: 2-protonated); Homo sapiens [Gioia 2010]
- 0.12 mM for collagen type I alpha-1 chain (3-protonated enzyme, 50 mM Tris-HCl, 0.1 M NaCl, 10 mM CaCl2 plus 0.05% Brij 35,at pH 7.3 and 37°C); Homo sapiens [Gioia 2010]
- 0.14 mM for collagen type I alpha-2 chain (3-protonated enzyme, 50 mM Tris-HCl, 0.1 M NaCl, 10 mM CaCl2 plus 0.05% Brij 35,at pH 7.3 and 37°C); Homo sapiens [Gioia 2010]
- 0.17 mM for collagen type I alpha-1 chain (2-protonated enzyme, 50 mM Tris-HCl, 0.1 M NaCl, 10 mM CaCl2 plus 0.05% Brij 35,at pH 7.3 and 37°C); Homo sapiens [Gioia 2010]
- 0.32 mM for collagen I alpha-1 chain (pH not specified in the publication, 37°C, MMP-1: 3-protonated); Homo sapiens [Gioia 2010]
- 0.53 mM for collagen type I alpha-2 chain (0-protonated enzyme, 50 mM Tris-HCl, 0.1 M NaCl, 10 mM CaCl2 plus 0.05% Brij 35,at pH 7.3 and 37°C); Homo sapiens [Gioia 2010]

kcat:
- increase in substrate triple-helical thermal stability is detrimental to enzyme turnover of substrate; Homo sapiens [Minond 2004]
- 0.0089 s-1 for collagen type I alpha-2 chain (1-protonated enzyme, 50 mM Tris-HCl, 0.1 M NaCl, 10 mM CaCl2 plus 0.05% Brij 35,at pH 7.3 and 37°C); Homo sapiens [Gioia 2010]
- 0.014 s-1 for collagen type I alpha-2 chain (2-protonated enzyme, 50 mM Tris-HCl, 0.1 M NaCl, 10 mM CaCl2 plus 0.05% Brij 35,at pH 7.3 and 37°C); Homo sapiens [Gioia 2010]
- 0.019 s-1 for collagen I alpha-1 chain (pH not specified in the publication, 37°C, MMP-1: 1-protonated); Homo sapiens [Gioia 2010]
- 0.02 s-1 for MOCAcPLGLA2pr-dinitrophenol-A-RNH2 (pH 7.5, Tyr112-Gly288 fragment); Homo sapiens [Toth 2002]
- 0.055 s-1 for MOCAcPLGLA2pr-dinitrophenol-A-RNH2 (pH 7.5, Tyr112-Gly284 fragment); Homo sapiens [Toth 2002]
- 0.14 s-1 for (Gly-Pro-Hyp)5-Gly-Pro-Lys(Mca)-Gly-Pro-Gln-Gly-Cys(Mob)-Arg-Gly-Gln-Lys(Dnp)-Gly-Val-Arg-(Gly-Pro-Hyp)5-NH2 (pH not specified in the publication, 37°C, recombinant wild-type membrane-bound enzyme); Homo sapiens [Pahwa 2019]
- 0.2 s-1 for (Gly-Pro-Hyp)5-Gly-Pro-Lys(Mca)-Gly-Pro-Gln-Gly-Cys(Mob)-Arg-Gly-Gln-Lys(Dnp)-Gly-Val-Arg-(Gly-Pro-Hyp)5-NH2 (pH not specified in the publication, 37°C, recombinant enzyme mutant lacking the HPX domain); Homo sapiens [Pahwa 2019]
- 0.21 s-1 for (Gly-Pro-Hyp)5-Gly-Pro-Lys(Mca)-Gly-Pro-Gln-Gly-Cys(Mob)-Arg-Gly-Gln-Lys(Dnp)-Gly-Val-Arg-(Gly-Pro-Hyp)5-NH2 (pH not specified in the publication, 37°C, recombinant enzyme mutant lacking the C-terminal domain); Homo sapiens [Pahwa 2019]
- 0.3 s-1 for collagen type I alpha-1 chain (1-protonated enzyme, 50 mM Tris-HCl, 0.1 M NaCl, 10 mM CaCl2 plus 0.05% Brij 35,at pH 7.3 and 37°C); Homo sapiens [Gioia 2010]
- 0.33 s-1 for methoxycoumarin-4-acetyl-Lys-Pro-Leu-Gly-Leu-Lys(2,4-dinitrophenyl)-Ala-Arg-NH2 (pH 7.0, 10°C, recombinant enzyme); Homo sapiens [Decaneto 2015]
- 0.43 s-1 for collagen type I alpha-1 chain (2-protonated enzyme, 50 mM Tris-HCl, 0.1 M NaCl, 10 mM CaCl2 plus 0.05% Brij 35,at pH 7.3 and 37°C); Homo sapiens [Gioia 2010]
- 0.47 s-1 for collagen I alpha-1 chain (pH not specified in the publication, 37°C, MMP-1: 0-protonated); Homo sapiens [Gioia 2010]
- 0.68 s-1 for collagen I alpha-1 chain (pH not specified in the publication, 37°C, MMP-1: 2-protonated); Homo sapiens [Gioia 2010]
- 0.84 s-1 for (Gly-Pro-Hyp)5-Gly-Pro-Lys(Mca)-Gly-Pro-Gln-Gly-Cys(Mob)-Arg-Gly-Gln-Lys(Dnp)-Gly-Val-Arg-(Gly-Pro-Hyp)5-NH2 (pH not specified in the publication, 37°C, recombinant soluble enzyme); Homo sapiens [Pahwa 2019]
- 0.99 s-1 for type I collagen chain alpha-2 (at 37°C); Homo sapiens [Gioia 2007]
- 1.05 s-1 for type I collagen chain alpha-1 (at 37°C); Homo sapiens [Gioia 2007]
- 1.1 s-1 for collagen I alpha-1 chain (pH not specified in the publication, 37°C, MMP-1: 3-protonated); Homo sapiens [Gioia 2010]
- 1.52 s-1 for collagen I alpha-2 chain (pH not specified in the publication, 37°C, MMP-1: 3-protonated); Homo sapiens [Gioia 2010]
- 10.41 s-1 for collagen type I alpha-1 chain (4-protonated enzyme, 50 mM Tris-HCl, 0.1 M NaCl, 10 mM CaCl2 plus 0.05% Brij 35,at pH 7.3 and 37°C); Homo sapiens [Gioia 2010]
- 2.1 s-1 for methoxycoumarin-4-acetyl-Lys-Pro-Leu-Gly-Leu-Lys(2,4-dinitrophenyl)-Ala-Arg-NH2 (pH 7.0, 25°C, recombinant enzyme); Homo sapiens [Decaneto 2015]
- 255.6 s-1 for collagen I alpha-2 chain (pH not specified in the publication, 37°C, MMP-1: 2-protonated); Homo sapiens [Gioia 2010]
- 3.4 s-1 for methoxycoumarin-4-acetyl-Lys-Pro-Leu-Gly-Leu-Lys(2,4-dinitrophenyl)-Ala-Arg-NH2 (pH 7.0, 30°C, recombinant enzyme); Homo sapiens [Decaneto 2015]
- 4.09 s-1 for collagen type I alpha-2 chain (4-protonated enzyme, 50 mM Tris-HCl, 0.1 M NaCl, 10 mM CaCl2 plus 0.05% Brij 35,at pH 7.3 and 37°C); Homo sapiens [Gioia 2010]
- 4.56 s-1 for collagen type I alpha-1 chain (0-protonated enzyme, 50 mM Tris-HCl, 0.1 M NaCl, 10 mM CaCl2 plus 0.05% Brij 35,at pH 7.3 and 37°C); Homo sapiens [Gioia 2010]
- 5.79 s-1 for collagen I alpha-2 chain (pH not specified in the publication, 37°C, MMP-1: 1-protonated); Homo sapiens [Gioia 2010]
- 58.61 s-1 for collagen type I alpha-2 chain (0-protonated enzyme, 50 mM Tris-HCl, 0.1 M NaCl, 10 mM CaCl2 plus 0.05% Brij 35,at pH 7.3 and 37°C); Homo sapiens [Gioia 2010]
- 6.8 s-1 for methoxycoumarin-4-acetyl-Lys-Pro-Leu-Gly-Leu-Lys(2,4-dinitrophenyl)-Ala-Arg-NH2 (pH 7.0, 37°C, recombinant enzyme); Homo sapiens [Decaneto 2015]
- 9.89 s-1 for collagen I alpha-2 chain (pH not specified in the publication, 37°C, MMP-1: 0-protonated); Homo sapiens [Gioia 2010]

kcat/KM:
- 100 mM-1 s-1 for collagen type I alpha-1 chain (O-protonated enzyme, 50 mM Tris-HCl, 0.1 M NaCl, 10 mM CaCl2 plus 0.05% Brij 35,at pH 7.3 and 37°C); Homo sapiens [Gioia 2010]
- 110 mM-1 s-1 for collagen type I alpha-2 chain (O-protonated enzyme, 50 mM Tris-HCl, 0.1 M NaCl, 10 mM CaCl2 plus 0.05% Brij 35,at pH 7.3 and 37°C); Homo sapiens [Gioia 2010]
- 1167 mM-1 s-1 for methoxycoumarin-4-acetyl-Lys-Pro-Leu-Gly-Leu-Lys(2,4-dinitrophenyl)-Ala-Arg-NH2 (pH 7.0, 25°C, recombinant enzyme); Homo sapiens [Decaneto 2015]
- 1619 mM-1 s-1 for methoxycoumarin-4-acetyl-Lys-Pro-Leu-Gly-Leu-Lys(2,4-dinitrophenyl)-Ala-Arg-NH2 (pH 7.0, 30°C, recombinant enzyme); Homo sapiens [Decaneto 2015]
- 170 mM-1 s-1 for collagen I alpha-1 chain (pH not specified in the publication, 37°C, MMP-1: 0-protonated); Homo sapiens [Gioia 2010]
- 2.5 mM-1 s-1 for collagen type I alpha-1 chain (2-protonated enzyme, 50 mM Tris-HCl, 0.1 M NaCl, 10 mM CaCl2 plus 0.05% Brij 35,at pH 7.3 and 37°C); Homo sapiens [Gioia 2010]
- 2100 mM-1 s-1 for collagen I alpha-2 chain (pH not specified in the publication, 37°C, MMP-1: 2-protonated); Homo sapiens [Gioia 2010]
- 2300 mM-1 s-1 for collagen I alpha-2 chain (pH not specified in the publication, 37°C, MMP-1: 3-protonated); Homo sapiens [Gioia 2010]
- 2429 mM-1 s-1 for methoxycoumarin-4-acetyl-Lys-Pro-Leu-Gly-Leu-Lys(2,4-dinitrophenyl)-Ala-Arg-NH2 (pH 7.0, 37°C, recombinant enzyme); Homo sapiens [Decaneto 2015]
- 3.4 mM-1 s-1 for collagen I alpha-1 chain (pH not specified in the publication, 37°C, MMP-1: 3-protonated); Homo sapiens [Gioia 2010]
- 3.5 mM-1 s-1 for collagen type I alpha-2 chain (2-protonated enzyme, 50 mM Tris-HCl, 0.1 M NaCl, 10 mM CaCl2 plus 0.05% Brij 35,at pH 7.3 and 37°C); Homo sapiens [Gioia 2010]
- 30 mM-1 s-1 for collagen type I alpha-2 chain (4-protonated enzyme, 50 mM Tris-HCl, 0.1 M NaCl, 10 mM CaCl2 plus 0.05% Brij 35,at pH 7.3 and 37°C); Homo sapiens [Gioia 2010]
- 3200 mM-1 s-1 for collagen I alpha-2 chain (pH not specified in the publication, 37°C, MMP-1: 0-protonated); Homo sapiens [Gioia 2010]
- 350 mM-1 s-1 for collagen type I alpha-2 chain (1-protonated enzyme, 50 mM Tris-HCl, 0.1 M NaCl, 10 mM CaCl2 plus 0.05% Brij 35,at pH 7.3 and 37°C); Homo sapiens [Gioia 2010]
- 360 mM-1 s-1 for collagen type I alpha-1 chain (1-protonated enzyme, 50 mM Tris-HCl, 0.1 M NaCl, 10 mM CaCl2 plus 0.05% Brij 35,at pH 7.3 and 37°C); Homo sapiens [Gioia 2010]
- 45.2 mM-1 s-1 for (Gly-Pro-Hyp)5-Gly-Pro-Lys(Mca)-Gly-Pro-Gln-Gly-Cys(Mob)-Arg-Gly-Gln-Lys(Dnp)-Gly-Val-Arg-(Gly-Pro-Hyp)5-NH2 (pH not specified in the publication, 37°C, recombinant soluble enzyme); Homo sapiens [Pahwa 2019]
- 5.44 mM-1 s-1 for (Gly-Pro-Hyp)5-Gly-Pro-Lys(Mca)-Gly-Pro-Gln-Gly-Cys(Mob)-Arg-Gly-Gln-Lys(Dnp)-Gly-Val-Arg-(Gly-Pro-Hyp)5-NH2 (pH not specified in the publication, 37°C, recombinant enzyme mutant lacking the HPX domain); Homo sapiens [Pahwa 2019]
- 550 mM-1 s-1 for methoxycoumarin-4-acetyl-Lys-Pro-Leu-Gly-Leu-Lys(2,4-dinitrophenyl)-Ala-Arg-NH2 (pH 7.0, 10°C, recombinant enzyme); Homo sapiens [Decaneto 2015]
- 63 mM-1 s-1 for collagen I alpha-1 chain (pH not specified in the publication, 37°C, MMP-1: 1-protonated); Homo sapiens [Gioia 2010]
- 730 mM-1 s-1 for collagen I alpha-2 chain (pH not specified in the publication, 37°C, MMP-1: 1-protonated); Homo sapiens [Gioia 2010]
- 8.97 mM-1 s-1 for (Gly-Pro-Hyp)5-Gly-Pro-Lys(Mca)-Gly-Pro-Gln-Gly-Cys(Mob)-Arg-Gly-Gln-Lys(Dnp)-Gly-Val-Arg-(Gly-Pro-Hyp)5-NH2 (pH not specified in the publication, 37°C, recombinant enzyme mutant lacking the C-terminal domain); Homo sapiens [Pahwa 2019]
- 88 mM-1 s-1 for collagen type I alpha-1 chain (4-protonated enzyme, 50 mM Tris-HCl, 0.1 M NaCl, 10 mM CaCl2 plus 0.05% Brij 35,at pH 7.3 and 37°C); Homo sapiens [Gioia 2010]
- 880 mM-1 s-1 for collagen I alpha-1 chain (pH not specified in the publication, 37°C, MMP-1: 2-protonated); Homo sapiens [Gioia 2010]
- 9.27 mM-1 s-1 for (Gly-Pro-Hyp)5-Gly-Pro-Lys(Mca)-Gly-Pro-Gln-Gly-Cys(Mob)-Arg-Gly-Gln-Lys(Dnp)-Gly-Val-Arg-(Gly-Pro-Hyp)5-NH2 (pH not specified in the publication, 37°C, recombinant wild-type membrane-bound enzyme); Homo sapiens [Pahwa 2019]

Specific activity:
- MT1-MMP activity in bone tumor tissue is either no different or lower than MT1-MMP activity in control bone tissues; Homo sapiens [Dong 2005]
- quantitative MT1-MMP expression analysis by RT-PCR, cellular invasion assay, overview; Homo sapiens [Barbolina 2007]

Function:
- DDRs are receptor tyrosine kinases (RTKs) in which phosphorylation of their cytoplasmic domain is induced by binding to collagen at their ectodomain. Discoidin domain receptor 2 (DDR2) mediates type I collagen-induced activation of membrane-type 1 matrix metalloproteinase in human fibroblasts. Knocking down DDR2, but not the beta1 integrin subunit, a common subunit for all collagen-binding integrins, inhibits the collagen-induced MT1-MMP-dependent activation of pro-MMP-2 and upregulation of MT1-MMP at the gene and protein levels. This DDR2-mediated mechanism is only present in non-transformed mesenchymal cells, as collagen-induced MT1-MMP activation in HT-1080 fibrosarcoma cells and MT1-MMP function in MDA-MB231 breast cancer cells are not affected by DDR kinase inhibition; Homo sapiens [Majkowska 2017]
- a small conformational change is detected at 37°C, which is responsible for the change in activity observed at the same temperature. Pressure decreases the enzymatic activity until complete inactivation occurs at 2 kbar. The inactivation is associated with changes in the rate-limiting step of the reaction caused by additional hydration of the active site upon compression and/or minor conformational changes in the active site region; Homo sapiens [Decaneto 2015]
- an initial structural framework defines the role(s) of cell membranes in modulating proteolysis. Examination of simultaneous membrane interaction and triple-helix binding reveals a possible regulation of proteolysis due to steric effects of the membrane. Activity analysis of MT1-MMP in membrane-like environments, Interaction of the isolated 15N MT1-MMP HPX domain with bilayers, with a collagen-like triple helical peptide (THP) alone or in the presence of bicelles, or with 3-[(3-cholamidopropyl)dimethylammonio]-1-propanesulfonate (CHAPS), interaction of 15N sMT1-MMP with bicelles, NMR spectroscopic analysis, modelling, overview; Homo sapiens [Cerofolini 2016]
- solvent water interactions within the active site of the membrane type I matrix metalloproteinase, crystal structure analysis, quantum mechanics/molecular mechanics geometries and modelling, structure modelling, overview; Homo sapiens [Decaneto 2017]
- the catalytic domain comprises residues Tyr112-Gly284; Homo sapiens [Butler 2017]
- visualization of membrane-bound, active MT1-MMP is achieved by fluorescence resonance energy transfer (FRET) imaging of surface-anchored sensors. An initial MT1-MMP sensor was created using the Cys-Pro-Lys-Glu-Ser-Cys-Asn-Leu-Phe-Val-Leu-Lys-Asp sequence, derived from the MT1-MMP cleavage site in proMMP-2. The C-terminus plays a required role in regulating proteolytic activity at the cell surface; Homo sapiens [Pahwa 2019]
- evolution (membrane-type matrix metalloproteinase 1 (MT1-MMP, also MMP14) is a type I membrane protein belonging to the MT-MMP family); Homo sapiens [Fan 2016]
- malfunction (Cartoon mice harbor the single point mutation S466P in the MT1-MMP hemopexin domain, a 200-amino acid segment. The S466P substitution generates a misfolded, temperature-sensitive mutant that is abnormally retained in the endoplasmic reticulum (ER). The MT1-MMPS466P mutation replicates the phenotypic status of Mt1-mmp-null animals as well as the functional characteristics of MT1-MMP-/- cells. The wild-type hemopexin domain does not play a required role in regulating MT1-MMP trafficking, as a hemopexin domain-deletion mutant is successfully mobilized to the cell surface and displays nearly normal collagenolytic activity. Cartoon mice exhibit a pattern of stunted growth, kyphosis, and rounded skulls, Cartoon mouse phenotype, detailed overview. Cartoon mouse fibroblasts are devoid of pericellular collagenolytic activity); Mus musculus [Sakr 2018]
- malfunction (MMP14 mediates tumor cell surface MHC class I chain-related molecule A shedding, suppression of MMP14 expression blocks MICA shedding, while overexpression of MMP14 enhances it. The regulation is independent of the activity of a disintegrin and metalloproteinases, overview); Mus musculus, Homo sapiens [Liu 2010]
- malfunction (MT1-MMP inhibition restores sensory axon regeneration and attenuates hypersensitivity caused by peripheral nerve injury); Rattus norvegicus [Nishihara 2015]
- malfunction (Mmp14-/- mice display defects in branching activity, phenotype, overview. Immunohistological assessments of Mmp14-/- mammary gland sections reveal no differences in the expression or organization of CK18, CK14, or alphaSMA from P0 through P10. MMP14 can activate MMP2 in vivo, a proteinase thought to mediate MMP14 function and to compensate partially for Mmp14 deficiency); Mus musculus [Feinberg 2016]
- malfunction (a single mutation in the putative membrane interaction region of MT1-MMP (Ser466Pro) results in lower enzyme activation by bicelles); Homo sapiens [Cerofolini 2016]
- malfunction (deletion of the MT1-MMP cytoplasmic tail enhances cell surface activity, with both kcat and KM values affected, while deletion of the hemopexin-like domain negatively impacts KM and increases kcat); Homo sapiens [Pahwa 2019]
- malfunction (functional analysis of a hypomorphic allele shows that MMP14 catalytic activity is the prime determinant of the Winchester syndrome (WS) phenotype. The WS phenotype includes craniofacial malformations, kyphosis, short-stature, and reduced bone density owing to defective collagen remodeling); Homo sapiens [de Vos 2018]
- malfunction (increased levels of soluble MT1-1/MMP-14 in the serum of breast cancer patients may have implications in the pathogenesis of the disease); Homo sapiens [Laudanski 2010]
- malfunction (loss of MMP14 activity increases steady-state vascular leakage, MMP14 activity impacts vascular leakage, mechanism, overview); Mus musculus, Homo sapiens [Sounni 2010]
- malfunction (membrane-type 1 matrix metalloproteinase knockdown in DU-145 cells decreases activity of reactive oxygen species 8-hydroxydeoxyguanosine); Homo sapiens [Nguyen 2011]
- malfunction (membranous ossifying Weberian vertebral bodies in mmp14a/b KO fish are irregularly shaped, with clusters of multinucleated cells in their dorsal aspect. Mutant mmp14a/b KO fish have abnormal endochondral and membranous ossification, but collagen deposition is unaffected by mmp14a/b KO); Danio rerio [de Vos 2018]
- metabolism (CCN5 (WISP2) is processed in the variable region by MMP14 and MMP2, as well as by MMP1, 3, 7, 8, 9 and 15. CCN5 cleavage by proangiogenic MMPs results in removal of an angiogenic brake held by CCN5. CCN3 is processed most efficiently by MMP14, 2 and 1 from about 30 kDa to fragments of 20-25 kDa, and less efficiently by MMP8 and 9); Homo sapiens [Butler 2017]
- metabolism (MMP-14 is involved in gene network of deregulated genes associated to cell cycle, overview); Homo sapiens [Crispi 2009]
- metabolism (MMP-14 is involved in the extracellular matrix metabolism); Homo sapiens [Feng 2010]
- metabolism (MMP14 and MMP15 are involved in trophoblast invasion); Homo sapiens [Majali-Martinez 2017]
- metabolism (an MT1-MMP/Notch1 signaling pathway supports melanoma cell growth); Homo sapiens [Ma 2014]
- metabolism (branching morphogenesis is thought to depend on the mobilization of the membrane-anchored matrix metalloproteinases MMP14 (MT1-MMP) and MMP15 (MT2-MMP), which drive epithelial cell invasion by remodeling the extracellular matrix and triggering associated signaling cascades. Different roles played by MMP14 or MMP15 in the mammary gland epithelial compartment and in development of mammary gland, overview. Whereas MMP14 promotes white fat-associated adipogenesis in the developing mammary gland, MMP15 serves as an endogenous suppressor of beige/brown fat production); Mus musculus [Feinberg 2016]
- metabolism (cleavage of hepatocyte growth factor activator inhibitor-1 by membrane-type MMP-1 activates matriptase); Homo sapiens [Domoto 2012]
- metabolism (matrix metalloproteinases (MMP) are an important family of proteases which catalyze the degradation of extracellular matrix components); Homo sapiens [Decaneto 2017]
- metabolism (type I collagen fibrils posttranslationally regulate perivascular MMP activity and TGFbeta bioavailability, which in turn regulate vascular homeostasis by altering vessel stability and leakage. Matrix metalloproteinase 14 and transforming growth factor beta 1 are involved in a pathway regulating vessel stability in tissues, the pathway mediates vessel stability and vascular response to tissue injury); Mus musculus, Homo sapiens [Sounni 2010]
- physiological function (MMP14 is a regulator of angiogenesis, it cleaves CCN5 and abrogates the angiostatic activity. CCN5 is an angiogenesis inhibitor that is inactivated by MMP14 cleavage. Proteolytic processing of CCN3 by MMP14); Homo sapiens [Butler 2017]
- physiological function (MMP14 regulates TGFbeta bioactivity and vascular stability, MMP14 also regulates the bioavailability of several chemokines and growth factors. MMP14-mediated resistance to vascular and VEGF leakage is accompanied by decreased appearance of leakage sites in vessels with perivascular cell coverage); Mus musculus [Sounni 2010]
- physiological function (MT-MMP1 must form a homophilic ternary complex with TIMP-2 and pro-MMP-2 to activate MMP-2); Homo sapiens [Itoh 2001]
- physiological function (MT1-MMP coexpressed with heparin-binding epidermal growth factor in ovarian carcinoma cells potentiates the activity of heparin-binding epidermal growth factor to promote invasive tumor growth and spreading in vivo. MT1-MMP promotes heparin-binding epidermal growth factor-dependent proliferation of ovarian carcinoma cells); Homo sapiens [Koshikawa 2011]
- physiological function (activated hepatic stellate cells require membrane type 1 matrix metalloproteinase-cleaved collagen for their survival); Homo sapiens [Birukawa 2014]
- physiological function (an essential role for MT1-MMP in the process of angiogenesis and bone growth. Tetraspanins are attracting attention as binding proteins of MT1-MMP, which regulate subcellular localization and compartmentalization of MT1-MMP and consequent MT1-MMP activities. MT1-MMP plays an essential role in angiogenesis, CD151 may contribute to endothelial homeostasis through the regulation of MT1-MMP. CD9, CD81, and TSPAN12 also associate with cell surface molecules including integrins. Tetraspanin-regulated cell surface localization of MT1-MMP increases the local concentration for focal proteolysis within the pericellular environment and leads to efficient extracellular matrix degradation and MMP-2 activation); Mus musculus [Sato 2010]
- physiological function (both neuronal glial antigen 2 shedding and axonal growth depend on the pericellular remodeling executed by MT1-MMP/MMP-14); Rattus norvegicus [Nishihara 2015]
- physiological function (cell surface localization of MT1-MMP restricts substrate binding and protein-coupled motions (based on changes in both kcat and KM) for catalysis); Homo sapiens [Pahwa 2019]
- physiological function (collagen degradation and proMMP-2 activation are major functions of MT1-MMP to promote cancer cell invasion. Both processes require MT1-MMP homodimerization on the cell surface); Homo sapiens [Cuffaro 2019]
- physiological function (enzyme MT1-MMP plays a crucial role in many physiological and pathological processes, especially in tumor invasion and metastasis); Homo sapiens [Li 2019]
- physiological function (heterotrimeric G proteins directly regulate membrane-localized MMP14/MT1-MMP, resulting in HB-EGF release and EGF receptor transactivation. Analysis of the membrane-delimited mechanism for EGF receptor transactivation. MMP14 is a heterotrimeric G protein-regulated effector); Rattus norvegicus [Overland 2015]
- physiological function (heterotrimeric G proteins directly regulate membrane-localized MMP14/MT1-MMP, resulting in HB-EGF release and EGF receptor transactivation. Analysis of the membrane-delimited mechanism for EGFreceptor transactivation. MMP14 is a heterotrimeric G protein-regulated effector); Mus musculus [Overland 2015]
- physiological function (in endothelial cells, MMP-14 is the main endoglin shedding protease); Homo sapiens [Hawinkels 2010]
- physiological function (in tumor cells the enzyme downregulates fibroblast growth factor-2 signaling by reducing the amount of fibroblast growth factor-2 signaling bound to the cell surface with high and low affinity); Homo sapiens [Tassone 2015]
- physiological function (membrane type 1 matrix metalloproteinase (MT1-MMP) is a type I transmembrane cell-surface protease that has been implicated in numerous pathologies. The pericellular collagenase membrane-type 1 matrix metalloproteinase (MT1-MMP) and membrane-mimicking environments interplay in substrate binding and processing. MT1-MMP transiently associates with bicelles and cells through distinct residues in blades III and IV of its hemopexin-like domain, while binding of collagen-like triple helices occurs within blades I and II of this domain. MT1-MMP collagenolytic activity appears critical for transmigration of tumor cells, endothelial cells, and fibroblasts through collagen matrices, while post-myocardial infarction survival has been correlated to the collagenolytic potential of cardiac fibroblasts, where MT1-MMP is the dominant collagenase within myocardial tissues); Homo sapiens [Cerofolini 2016]
- physiological function (membrane type 1 matrix metalloproteinase-dependent activation of MMP-2 is required for optimal neurite outgrowth); Mus musculus [Gaublomme 2014]

References:
[Toth 2002] Toth, M.; Hernandez-Barrantes, S.; Osenkowski, P.; Bernardo, M.M.; Gervasi, D.C.; Shimura, Y.; Meroueh, O.; Kotra, L.P.; Galvez, B.G.; Arroyo, A.G.; Mobashery, S.; Fridman, R. Complex pattern of membrane type 1 matrix metalloproteinase shedding: regulation by autocatalytic cell surface inactivation of active enzyme (2002), J. Biol. Chem., 277, 26340-26350.
[Dong 2005] Dong, Z.; Bonfil, R.D.; Chinni, S.; Deng, X.; Trindade Filho, J.C.; Bernardo, M.; Vaishampayan, U.; Che, M.; Sloane, B.F.; Sheng, S.; Fridman, R.; Cher, M.L. Matrix metalloproteinase activity and osteoclasts in experimental prostate cancer bone metastasis tissue (2005), Am. J. Pathol., 166, 1173-1186.
[Minond 2004] Minond, D.; Lauer-Fields, J.L.; Nagase, H.; Fields, G.B. Matrix metalloproteinase triple-helical peptidase activities are differentially regulated by substrate stability (2004), Biochemistry, 43, 11474-11481.
[Gioia 2007] Gioia, M.; Monaco, S.; Fasciglione, G.F.; Coletti, A.; Modesti, A.; Marini, S.; Coletta, M. Characterization of the mechanisms by which gelatinase A, neutrophil collagenase, and membrane-type metalloproteinase MMP-14 recognize collagen I and enzymatically process the two alpha-chains (2007), J. Mol. Biol., 368, 1101-1113.
[Barbolina 2007] Barbolina, M.V.; Adley, B.P.; Ariztia, E.V.; Liu, Y.; Stack, M.S. Microenvironmental regulation of membrane type 1 matrix metalloproteinase activity in ovarian carcinoma cells via collagen-induced EGR1 expression (2007), J. Biol. Chem., 282, 4924-4931.
[Sato 2010] Sato, H.; Takino, T. Coordinate action of membrane-type matrix metalloproteinase -1 (MT1-MMP) and MMP-2 enhances pericellular proteolysis and invasion (2010), Cancer Sci., 101, 843-847.
[Feng 2010] Feng, M.; Cai, X.J.; Zhang, W.; Liu, X.L.; Chen, L.; Zhang, Y.; Zhang, M.X.; Zhang, M. Interleukin-6 enhances matrix metalloproteinase-14 expression via the RAF-mitogen-activated protein kinase kinase-extracellular signal-regulated kinase 1/2-activator protein-1 pathway (2010), Clin. Exp. Pharmacol. Physiol., 37, 162-166.
[Sounni 2010] Sounni, N.E.; Dehne, K.; van Kempen, L.; Egeblad, M.; Affara, N.I.; Cuevas, I.; Wiesen, J.; Junankar, S.; Korets, L.; Lee, J.; Shen, J.; Morrison, C.J.; Overall, C.M.; Krane, S.M.; Werb, Z.; Boudreau, N.; Coussens, L.M. Stromal regulation of vessel stability by MMP14 and TGFbeta (2010), Dis. Model. Mech., 3, 317-332.
[Laudanski 2010] Laudanski, P.; Swiatecka, J.; Kozlowski, L.; Lesniewska, M.; Wojtukiewicz, M.; Wolczynski, S. Increased serum level of membrane type 1-matrix metalloproteinase (MT1-MMP/MMP-14) in patients with breast cancer (2010), Folia Histochem. Cytobiol., 48, 101-103.
[Liu 2010] Liu, G.; Atteridge, C.L.; Wang, X.; Lundgren, A.D.; Wu, J.D. The membrane type matrix metalloproteinase MMP14 mediates constitutive shedding of MHC class I chain-related molecule A independent of A disintegrin and metalloproteinases (2010), J. Immunol., 184, 3346-3350.
[Crispi 2009] Crispi, S.; Calogero, R.A.; Santini, M.; Mellone, P.; Vincenzi, B.; Citro, G.; Vicidomini, G.; Fasano, S.; Meccariello, R.; Cobellis, G.; Menegozzo, S.; Pierantoni, R.; Facciolo, F.; Baldi, A.; Menegozzo, M. Global gene expression profiling of human pleural mesotheliomas: identification of matrix metalloproteinase 14 (MMP-14) as potential tumour target (2009), PLoS ONE, 4, e7016.
[Itoh 2001] Itoh, Y.; Takamura, A.; Ito, N.; Maru, Y.; Sato, H.; Suenaga, N.; Aoki, T.; Seiki, M. Homophilic complex formation of MT1-MMP facilitates proMMP-2 activation on the cell surface and promotes tumor cell invasion (2001), EMBO J., 20, 4782-4793.
[Gioia 2010] Gioia, M.; Fasciglione, G.F.; Monaco, S.; Iundusi, R.; Sbardella, D.; Marini, S.; Tarantino, U.; Coletta, M. pH dependence of the enzymatic processing of collagen I by MMP-1 (fibroblast collagenase), MMP-2 (gelatinase A), and MMP-14 ectodomain (2010), J. Biol. Inorg. Chem., 15, 1219-1232.
[Hawinkels 2010] Hawinkels, L.J.; Kuiper, P.; Wiercinska, E.; Verspaget, H.W.; Liu, Z.; Pardali, E.; Sier, C.F.; ten Dijke, P. Matrix metalloproteinase-14 (MT1-MMP)-mediated endoglin shedding inhibits tumor angiogenesis (2010), Cancer Res., 70, 4141-4150.
[Koshikawa 2011] Koshikawa, N.; Mizushima, H.; Minegishi, T.; Eguchi, F.; Yotsumoto, F.; Nabeshima, K.; Miyamoto, S.; Mekada, E.; Seiki, M. Proteolytic activation of heparin-binding EGF-like growth factor by membrane-type matrix metalloproteinase-1 in ovarian carcinoma cells (2011), Cancer Sci., 102, 111-116.
[Nguyen 2011] Nguyen, H.L.; Zucker, S.; Zarrabi, K.; Kadam, P.; Schmidt, C.; Cao, J. Oxidative stress and prostate cancer progression are elicited by membrane-type 1 matrix metalloproteinase (2011), Mol. Cancer Res., 9, 1305-1318.
[Domoto 2012] Domoto, T.; Takino, T.; Guo, L.; Sato, H. Cleavage of hepatocyte growth factor activator inhibitor-1 by membrane-type MMP-1 activates matriptase (2012), Cancer Sci., 103, 448-454.
[Birukawa 2014] Birukawa, N.; Murase, K.; Sato, Y.; Kosaka, A.; Yoneda, A.; Nishita, H.; Fujita, R.; Nishimura, M.; Ninomiya, T.; Kajiwara, K.; Miyazaki, M.; Nakashima, Y.; Ota, S.; Murakami, Y.; Tanaka, Y.; Minomi, K.; Tamura, Y.; Niitsu, Y. Activated hepatic stellate cells are dependent on self-collagen, cleaved by membrane type 1 matrix metalloproteinase for their growth (2014), J. Biol. Chem., 289, 20209-20221.
[Ma 2014] Ma, J.; Tang, X.; Wong, P.; Jacobs, B.; Borden, E.C.; Bedogni, B. Noncanonical activation of Notch1 protein by membrane type 1 matrix metalloproteinase (MT1-MMP) controls melanoma cell proliferation (2014), J. Biol. Chem., 289, 8442-8449.
[Nishihara 2015] Nishihara, T.; Remacle, A.; Angert, M.; Shubayev, I.; Shiryaev, S.; Liu, H.; Dolkas, J.; Chernov, A.; Strongin, A.; Shubayev, V. Matrix metalloproteinase-14 both sheds cell surface neuronal glial antigen 2 (NG2) proteoglycan on macrophages and governs the response to peripheral nerve injury (2015), J. Biol. Chem., 290, 3693-3707.
[Tassone 2015] Tassone, E.; Valacca, C.; Mignatti, P. Membrane-type 1 matrix metalloproteinase downregulates fibroblast growth factor-2 binding to the cell surface and intracellular signaling (2015), J. Cell. Physiol., 230, 366-377.
[Gaublomme 2014] Gaublomme, D.; Buyens, T.; De Groef, L.; Stakenborg, M.; Janssens, E.; Ingvarsen, S.; Porse, A.; Behrendt, N.; Moons, L. Matrix metalloproteinase 2 and membrane type 1 matrix metalloproteinase co-regulate axonal outgrowth of mouse retinal ganglion cells (2014), J. Neurochem., 129, 966-979.
[Li 2019] Li, X.; Ma, Z.; Wang, H.; Ren, L.; Zhang, D.; Liang, W.; Zhang, G.; Zhang, J.; Yu, D.; Fang, X. Screening, identification, and characterization of an affinity peptide specific to MT1-MMP and its application in tumor imaging (2019), Bioconjug. Chem., 30, 1507-1517 .
[Cuffaro 2019] Cuffaro, D.; Nuti, E.; Gifford, V.; Ito, N.; Camodeca, C.; Tuccinardi, T.; Nencetti, S.; Orlandini, E.; Itoh, Y.; Rossello, A. Design, synthesis and biological evaluation of bifunctional inhibitors of membrane type 1 matrix metalloproteinase (MT1-MMP) (2019), Bioorg. Med. Chem., 27, 196-207 .
[Decaneto 2015] Decaneto, E.; Suladze, S.; Rosin, C.; Havenith, M.; Lubitz, W.; Winter, R. Pressure and temperature effects on the activity and structure of the catalytic domain of human MT1-MMP (2015), Biophys. J., 109, 2371-2381 .
[Pahwa 2019] Pahwa, S.; Bhowmick, M.; Amar, S.; Cao, J.; Strongin, A.Y.; Fridman, R.; Weiss, S.J.; Fields, G.B. Characterization and regulation of MT1-MMP cell surface-associated activity (2019), Chem. Biol. Drug Des., 93, 1251-1264 .
[Feinberg 2016] Feinberg, T.Y.; Rowe, R.G.; Saunders, T.L.; Weiss, S.J. Functional roles of MMP14 and MMP15 in early postnatal mammary gland development (2016), Development, 143, 3956-3968 .
[de Vos 2018] de Vos, I.J.; Tao, E.Y.; Ming Ong, S.L.; Goggi, J.L.; Scerri, T.; Wilson, G.R.; Low, C.G.M.; Wong, A.S.W.; Grussu, D.; Stegmann, A.P.A.; van Geel, M.; Janssen, R.; Amor, D.J.; Bahlo, M.; Dunn, N.R.; Carney, T.J.; Lockhart, P.J.; Coull, B.J.; van Steensel, M.A.M. Functional analysis of a hypomorphic allele shows that MMP14 catalytic activity is the prime determinant of the Winchester syndrome phenotype (2018), Hum. Mol. Genet., 27, 2775-2788 .
[Majali-Martinez 2017] Majali-Martinez, A.; Velicky, P.; Pollheimer, J.; Knoefler, M.; Yung, H.W.; Burton, G.J.; Tabrizi-Wizsy, N.G.; Lang, U.; Hiden, U.; Desoye, G.; Dieber-Rotheneder, M. Endothelin-1 down-regulates matrix metalloproteinase 14 and 15 expression in human first trimester trophoblasts via endothelin receptor type B (2017), Hum. Reprod., 32, 46-54 .
[Fan 2016] Fan, L.; Liu, L.; Zhu, C.; Zhu, Q.; Lu, S.; Liu, P. MT1-MMP inhibits the activity of Bst-2 via their cytoplasmic domains dependent interaction (2016), Int. J. Mol. Sci., 17, 818 .
[Overland 2015] Overland, A.C.; Insel, P.A. Heterotrimeric G proteins directly regulate MMP14/membrane type-1 matrix metalloprotease. A novel mechanism for GPCR-EGFR transactivation (2015), J. Biol. Chem., 290, 9941-9947 .
[Majkowska 2017] Majkowska, I.; Shitomi, Y.; Ito, N.; Gray, N.S.; Itoh, Y. Discoidin domain receptor 2 mediates collagen-induced activation of membrane-type 1 matrix metalloproteinase in human fibroblasts (2017), J. Biol. Chem., 292, 6633-6643 .
[Sakr 2018] Sakr, M.; Li, X.-Y.; Sabeh, F.; Feinberg, T.Y.; Tesmer, J.J.G.; Tang, Y.; Weiss, S.J. Tracking the Cartoon mouse phenotype hemopexin domain-dependent regulation of MT1-MMP pericellular collagenolytic activity (2018), J. Biol. Chem., 293, 8113-8127 .
[Butler 2017] Butler, G.S.; Connor, A.R.; Sounni, N. E.; Eckhard, U.; Morrison, C.J.; Noel, A.; Overall, C.M. Degradomic and yeast 2-hybrid inactive catalytic domain substrate trapping identifies new membrane-type 1 matrix metalloproteinase (MMP14) substrates CCN3 (Nov) and CCN5 (WISP2) (2017), Matrix Biol., 59, 23-38 .
[Decaneto 2017] Decaneto, E.; Vasilevskaya, T.; Kutin, Y.; Ogata, H.; Grossman, M.; Sagi, I.; Havenith, M.; Lubitz, W.; Thiel, W.; Cox, N. Solvent water interactions within the active site of the membrane type I matrix metalloproteinase (2017), Phys. Chem. Chem. Phys., 19, 30316-30331 .
[Cerofolini 2016] Cerofolini, L.; Amar, S.; Lauer, J.L.; Martelli, T.; Fragai, M.; Luchinat, C.; Fields, G.B. Bilayer membrane modulation of membrane type 1 matrix metalloproteinase (MT1-MMP) structure and proteolytic activity (2016), Sci. Rep., 6, 29511 .